Pseudomonas aeruginosa UCBPP-PA14 (BioModels MODEL2106110001): Benzoate degradation
Organism: Pseudomonas aeruginosa UCBPP-PA14
10 reactions and 13 genes.

1. 4-hydroxybenzoate 3-monooxygenase, EC 1.14.13.2, 1.14.13.33
   NADPH + O2 + H+ + 4-Hydroxybenzoate → H2O + NADP + Protocatechuate  (cytosol)
   Genes: pobA [PA14_03050]

2. PCADYOX, EC 1.13.11.3
   O2 + Protocatechuate → 2 H+ + 3-Carboxy-cis,cis-muconate  (cytosol)
   Genes: pcaG [PA14_01910] and pcaH [PA14_01900]

3. 3-carboxy-cis,cis-muconate cycloisomerase, EC 5.5.1.2
   4-Carboxymuconolactone ⇌ H+ + 3-Carboxy-cis,cis-muconate  (cytosol)
   Genes: pcaB [PA14_02830]

4. CMLDC, EC 4.1.1.44
   H+ + 4-Carboxymuconolactone → CO2 + 3-oxoadipate-enol-lactone  (cytosol)
   Genes: pcaC [PA14_02850] or PA14_58220

5. OXOAEL, EC 3.1.1.24
   H2O + 3-oxoadipate-enol-lactone → H+ + 3-Oxoadipate  (cytosol)
   Genes: pcaD [PA14_02840]

6. 3-oxoadipate CoA-transferase, EC 2.8.3.6
   Succinyl-CoA + 3-Oxoadipate ⇌ Succinate + 3-Oxoadipyl-CoA  (cytosol)
   Genes: scoA [PA14_38660] and scoB [PA14_38640]

7. 3-oxoadipyl-CoA thiolase, EC 2.3.1.16, 2.3.1.174
   Acetyl-CoA + Succinyl-CoA ⇌ CoA + 3-Oxoadipyl-CoA  (cytosol)
   Genes: pcaF [PA14_02790]

8. Muconolactone delta-isomerase, EC 5.3.3.4
   Muconolactone ⇌ 3-oxoadipate-enol-lactone  (cytosol)
   Genes: catC [PA14_32230]

9. CATDOX, EC 1.13.11.1
   O2 + Catechol → 2 H+ + cis,cis-Muconate  (cytosol)
   Genes: catA [PA14_32240]

10. Muconate cycloisomerase, EC 5.5.1.1
   Muconolactone ⇌ H+ + cis,cis-Muconate  (cytosol)
   Genes: catB [PA14_32220]

Genes: pobA, pcaG, pcaH, pcaC, PA14_58220, scoA, scoB, pcaF, pcaB, pcaD, catA, catC, catB